Relations of Homo sapiens SCAND2P in Comparative Toxicogenomics Database, through Pathway Commons
This database curates links between chemicals and genes. Its gene-to-gene pairs are inferred by rule, often only because both genes are linked to the same chemical, so the cited papers may not show a direct effect.

SCAND2P has its expression controlled by INS [PMID 28628672].
SCAND2P is affected by 1,1,1-Trichloro-2-(o-chlorophenyl)-2-(p-chlorophenyl)ethane [PMID 19371625]; 2,3,7,8-tetrachlorodibenzodioxine [PMID 22574217]; 3-isobutyl-1-methyl-7H-xanthine [PMID 28628672]; Aroclor 1254 [PMID 16934159]; Arsenic Trioxide [PMID 20458559]; Resveratrol [PMID 19371625]; all-trans-retinoic acid [PMID 33167477]; amiodarone [PMID 19774075]; aristolochic acid A [PMID 33212167]; bisphenol A [PMID 28628672]; dexamethasone [PMID 28628672]; indometacin [PMID 28628672]; silicon dioxide [PMID 25351596]; sunitinib [PMID 31533062]; zearalenone [PMID 19371625]; zinc sulfate [PMID 16330358].